Candidate Homo sapiens genes, from OCR of the figure and alias matching: BAD, BMF, HRK, BIK, BID

Caption: Pathways of extrinsic and intrinsic apoptosis, highlighting roles of Bcl-2 family members. The expression in β-cells of the various Bcl-2 family proteins listed is currently unknown, and their potential contributions are largely uncharacterized. The study of Grunnet et al. highlights a pathway leading from the IL-1 receptor (IL-1R) to the intrinsic apoptotic pathway mediated via dephosphorylation of the BH3-only protein Bad. Sequestering members of the prosurvival group of Bcl-2 proteins relieves inhibition of Bax/Bak leading to downstream caspase activation. Previous work has identified a role for cleavage of Bid downstream of the TNFR, thus defining a cross-talk mechanism between the extrinsic and instrinsic apoptotic pathways (). How other known signals arising from IL-1R interact with Bcl-2 family members in β-cells is poorly understood. For simplicity, full signaling events downstream of IL-1R and TNFR are omitted, such as their cross-talk with each other, as well as the contribution of other relevant receptors such as that for interferon-γ.
Paper: Bad News for β-Cell Apoptosis. Helen E. Thomas, et al. Diabetes. 2009 Aug;58(8):1725-1727. PMC2712786, F1
Pathway figure: Pathways of extrinsic and intrinsic apoptosis, highlighting roles of Bcl-2 family members
